Module: Glycosaminoglycan biosynthesis, heparan sulfate backbone
KEGG module M00059
Class: Pathway modules > Glycan metabolism > Glycosaminoglycan metabolism

[Reaction steps]
1) (Gal)2 (GlcA)1 (Xyl)1 (Ser)1 => (Gal)2 (GlcA)1 (GlcNAc)1 (Xyl)1 (Ser)1. UDP-N-acetyl-D-glucosamine + G00157 <=> UDP + G00162 (R05930, EC 2.4.1.223); catalysed by alpha-1,4-N-acetylglucosaminyltransferase EXTL2 (EXTL2, K02369), alpha-1,4-N-acetylglucosaminyltransferase EXTL3 (EXTL3, K02370). Genes: human EXTL2, EXTL3.
2) (Gal)2 (GlcA)1 (GlcNAc)1 (Xyl)1 (Ser)1 => (Gal)2 (GlcA)2 (GlcNAc)1 (Xyl)1 (Ser)1. UDP-D-glucuronate + G00162 <=> UDP + G00163 (R05935, EC 2.4.1.225); catalysed by glucuronyl/N-acetylglucosaminyl transferase EXT1 (EXT1, K02366), glucuronyl/N-acetylglucosaminyl transferase EXT2 (EXT2, K02367). Genes: human EXT1, EXT2.
3) (Gal)2 (GlcA)2 (GlcNAc)1 (Xyl)1 (Ser)1 => (Gal)2 (GlcA)2 (GlcNAc)2 (Xyl)1 (Ser)1. UDP-N-acetyl-D-glucosamine + G00163 <=> UDP + G00164 (R05936, EC 2.4.1.224); catalysed by alpha-1,4-N-acetylglucosaminyltransferase EXTL1 (EXTL1, K02368), alpha-1,4-N-acetylglucosaminyltransferase EXTL3 (EXTL3, K02370). Genes: human EXTL1, EXTL3.

[Required orthologs, block by block]
1) alpha-1,4-N-acetylglucosaminyltransferase EXTL2 (EXTL2, K02369) or alpha-1,4-N-acetylglucosaminyltransferase EXTL3 (EXTL3, K02370)
2) glucuronyl/N-acetylglucosaminyl transferase EXT1 (EXT1, K02366) or glucuronyl/N-acetylglucosaminyl transferase EXT2 (EXT2, K02367)
3) alpha-1,4-N-acetylglucosaminyltransferase EXTL1 (EXTL1, K02368) or alpha-1,4-N-acetylglucosaminyltransferase EXTL3 (EXTL3, K02370)
4) heparan sulfate N-deacetylase/N-sulfotransferase NDST1 (NDST1, K02576) or heparan sulfate N-deacetylase/N-sulfotransferase NDST2 (NDST2, K02577) or heparan sulfate N-deacetylase/N-sulfotransferase NDST3 (NDST3, K02578) or heparan sulfate N-deacetylase/N-sulfotransferase NDST4 (NDST4, K02579)
5) heparosan-N-sulfate-glucuronate 5-epimerase (GLCE, K01793)

[Logical definition]
(K02369,K02370) (K02366,K02367) (K02368,K02370) (K02576,K02577,K02578,K02579) K01793

[Organisms with the complete set]
  822 genomes: Animals 798, Other 24
  Including Homo sapiens (human), Mus musculus (house mouse), Drosophila melanogaster (fruit fly), Caenorhabditis elegans (nematode)

[Pathways]
  Glycosaminoglycan biosynthesis - heparan sulfate / heparin (map00534)
  Metabolic pathways (map01100)
